# References for The NS4a Viroportin (NS4a) Family (TC 1.A.80)

Madan, V., S. Sánchez-Martínez, N. Vedovato, G. Rispoli, L. Carrasco, and J.L. Nieva. (2007). Plasma membrane-porating domain in poliovirus 2B protein. A short peptide mimics viroporin activity. J. Mol. Biol. 374: 951-964.